Pathway figure: Model showing feedback regulation of Syk upon GPVI and GPIbA activation in human platelets
Paper: Feedback Regulation of Syk by Protein Kinase C in Human Platelets. Stephanie Makhoul, et al. Int J Mol Sci. 2020 Jan;21(1):176. PMC6981976, F10
Possible Homo sapiens genes, matched automatically to the figure's text: SYK, PLCG2, BLNK, VAV1, VAV2, VAV3, PIK3CA, PIK3CG, PIK3R3, PIK3R4, PIK3CB, PIK3CD, PIK3R5, PIK3R6, PRKCA, PRKCE, PRKCG, PRKCH, PRKCQ, PRKCB, PRKCD, PRKCI, PRKCZ, PRKD3, GP6, WDTC1, PRKACG, PRKAR1A, PRKAR2A, PRKAR2B, PRKACA, PRKACB, PRKAR1B, CAMP

Caption: Model showing feedback regulation of Syk upon GPVI and GPIbα activation in human platelets. Clustering of GPVI and GPIbα upon agonist binding activates platelets initiated by src family kinases (SFKs) and the spleen tyrosine kinase (Syk). SFK activation leads to dual phosphorylation of the “immunoreceptor tyrosine-based activation motifs” (ITAMs), which represents a docking site for the two src homology 2 (SH2) domains of Syk. The interaction between Syk-(SH2)2 domains and dually tyrosine-phosphorylated ITAMs recruits and translocates Syk to lipid rafts of the platelet cell membrane. Syk tyrosine phosphorylation of Y525/526 (kinase domain) and Y352 (interdomain-B) by autophosphorylation and SFKs leads to a fully activated kinase. Consequently, specific Syk substrates and regulatory proteins, such as LAT, PLCγ2, SLP65, vav, and phosphoinositide-3 kinase (PI3k) are tyrosine-phosphorylated and recruited to a “LAT signalosome” complex. Activation of the Syk substrate PLCγ2 produces the release of ADP (from platelet δ-granules) and of TxA2 via elevation of InsP3 and Ca2+. These secondary messengers enhance platelet activation via specific GPCRs, which also involves activation of distinct PKC isoforms. GPVI/GPIbα not only induce Syk tyrosine phosphorylation but also Syk phosphorylation on S297, which is located within the interdomain-B. GPVI/GPIbα-induced Syk S297 phosphorylation is mediated by PKC and decreases Syk tyrosine phosphorylation/activation. The cAMP/PKA pathway reduces the PKC response. It is proposed that Syk S297 phosphorylation represents an important mechanism for Syk feedback inhibition.
